# HMGB1
Type: protein
Organism: Homo sapiens
Identifier: P09429
Protein name: High mobility group protein B1

Targets:
1. HMGB1 up-regulates the activity of AGER by binding. PMID 25014009
2. HMGB1 up-regulates the activity of HOXB1 by binding. PMID 8890171
3. HMGB1 up-regulates the activity of HOXB3 by binding. PMID 8890171
4. HMGB1 up-regulates the activity of HOXC6 by binding. PMID 8890171
5. HMGB1 up-regulates the activity of HOXD10 by binding. PMID 8890171
6. HMGB1 up-regulates the activity of HOXD11 by binding. PMID 8890171
7. HMGB1 up-regulates the activity of HOXD3 by binding. PMID 8890171
8. HMGB1 up-regulates the activity of HOXD9 by binding. PMID 8890171
9. HMGB1 up-regulates the activity of TLR4 by binding. PMID 20547845
10. HMGB1 increases the expression of IL2RA by transcriptional regulation (indirect). PMID 7862168